Possible Homo sapiens genes, matched automatically to the figure's text: TLR4, TRAF2, TRADD, TNIP2, IRAK3, IRAK2, TRAF6, TRAF1, NOD2, SOCS3, TNIP1, NLRC4, STAT3, BCL3, KLF4, NOS2, STAT6, TNFSF15, PDGFA, MIF, PDGFB

Caption: Molecular evidence of inflammatory response and resolution of inflammation during MAP infection. In the context of infection, the presence of MAP and/or its associated PAMP in the extracellular space is recognized at the plasma membrane of macrophage by TLR2, TLR4, TREM1, and mannose receptors. The TLRs and mannose receptor induce the MAP phagocytosis. The activation of canonical NF-κB pathway depends on the IKK complex, which contains two catalytic subunits (IKKα and IKKβ) and a regulatory subunit/IKBKγ (alias NEMO). Ubiquitination of IKBKγ activates these two associated kinase enzymes. Catalytically active IKKβ phosphorylates IκBα, signaling its ubiquitination toward its proteasomal degradation allowing the p65/p50 NF-kB heterodimer to translocate into the nucleus and to bind specific recognition sequences in genes (referred to as kB sites) to modulate transcription. Tight control of the IKK complex fate is controlled by numerous members. Members of the pro-inflammatory NFκB pathway (represented in blue) are activated by the TLR signaling with the help of IRAK proteins like IRAK2. Many genes that encode inhibitor (represented in red) of the NFκB pathway were upregulated and contribute to the resolution of the inflammation by avoiding overactivation of the NFκB pathway. Detection of intracellular MAP by the complex NOD2-RIP2 contributes to release NOD2. In turn, RIP2 contributes to the ubiquitination of IKKγ and SOCS3 induced by NOD2 activation, which further facilitates its degradation process and thus limiting NOD2 sensing capability. As TNF was greatly upregulated during infection, TNFα might activate TNF pathway that in turn supports linear ubiquitination between RIP1 and IKKγ, which are regulated by the inhibitor TNIP2. IRAK3 is a downstream negative effector of TLR signaling. The TLR activation triggers the p38/MAPK signaling that impacts the PI3K activation of anti-inflammatory (represented in purple) AKT signaling and STAT3 signaling. TREM1 pathway is involved in the innate inflammatory response to microbial infections and amplifies the TLR-mediated inflammation signaling pathway. In addition, TREM1 pathway induced the activation of the NOD-like receptor (NLR) inflammasome. While the translocation of p65/p50 NF-kB heterodimer specifically upregulated NFκB target genes, overexpression of transcription silencers p50 homodimer stabilized in the Bcl3 complex negatively controls NFκB target genes. Several genes associated with the formation of foam cells were upregulated and may support the foamy phenotype observed in MAP-infected macrophages. The significant upregulation observed in RNA-seq of the genes associated to the proteins represented is indicated by a green arrow.
Paper: Transcriptome Profiling of Bovine Macrophages Infected by Mycobacterium avium spp. paratuberculosis Depicts Foam Cell and Innate Immune Tolerance Phenotypes. Olivier Ariel, et al. Front Immunol. 2019;10:2874. PMC6960179, F5
Pathway figure: Molecular evidence of inflammatory response and resolution of inflammation during MAP infection
